Chemosynthetic symbionts of marine invertebrate animals are capable of nitrogen fixation
Chemosynthetic symbionts of marine invertebrate animals are capable of nitrogen fixation. Jillian M. Petersen, et al. Nat Microbiol. 2017;2(1):16195. PMC6872982, Figure 2

Metabolic enzymes and enzyme systems are shown in yellow, transporters in brown, storage granules in pink and structural features in grey. Features only encoded in the draft genomes of Ca. Thiodiazotropha endoloripes and not yet found in the draft genomes of Ca. Thiosymbion oneisti are indicated by an asterisk. IM, inner membrane; OM, outer membrane; HPP, proton-translocating pyrophosphatase; H2ase, uptake hydrogenase; FCC, flavocytochrome c; S0, elemental sulfur granule; Sox, sox enzyme system for sulfur oxidation; Dsr, reverse dissimilatory sulfite reductase; Apr, adenosine phosphosulfate reductase; AprM, adenosine 5′-phosphosulfate membrane anchor; Sat, sulfate adenylyltransferase; O2resp, genes for oxygen respiration (cytochrome c oxidases); Nresp, nitrate respiration (denitrification, pathway complete to N2); Nass, assimilatory nitrate reduction; ActP, acetate transporter; ABC, ABC transporter; TRAP, TRAP transporter; PolyP, polyphosphate granule; PHA, polyhydroxyalkanoate granule; GlnA, glutamine synthetase; Nif, nitrogenase.
